EC 2.5.1.70: naringenin 8-dimethylallyltransferase (BRENDA)
Reaction: dimethylallyl diphosphate + (-)-(2S)-naringenin = diphosphate + sophoraflavanone B
Class: Transferases > Transferring alkyl or aryl groups, other than methyl groups > Transferring alkyl or aryl groups, other than methyl groups (only sub-subclass identified to date)
Synonyms: flavanone 8-dimethylallyltransferase, N8DT, N8DT-1, N8DT-3, N8DT1, N8DT2, naringenin 8-dimethylallyltransferase/chalcone isomerase, naringenin 8-prenyltransferase
MetaCyc pathways: sophoraflavanone G biosynthesis

Yamamoto, H.; Senda, M.; Inoue, K. Flavanone 8-dimethylallyltransferase in Sophora flavescens cell suspension cultures (2000), Phytochemistry, 54, 649-655.
Organisms: Sophora flavescens
Natural substrates and products: 3,3-dimethylallyl diphosphate + (2S)-naringenin -> diphosphate + sophoraflavanone B (two possible pathways leading to sophoraflavanone G, overview)
Substrates and products: 3,3-dimethylallyl diphosphate + (2S)-liquiritigenin -> diphosphate + isobavachin (i.e. 4',7-dihydroxyflavanone); 3,3-dimethylallyl diphosphate + (2S)-naringenin -> diphosphate + sophoraflavanone B (best substrate, the enzyme is enantiospecific for (2S)-naringenin, i.e. (S)-4',5,7-trihydroxy-flavanone, and utilizes 3,3-dimethylallyl diphosphate as sole prenyl donor); 3,3-dimethylallyl diphosphate + 2'-hydroxynaringenin -> diphosphate + leachianone G (with 2'-hydroxynaringenin, i.e. (S)-2',4',5,7-tetrahydroxy-flavanone, the enzyme shows 3% of the activity with naringenin); 3,3-dimethylallyl diphosphate + hesperetin -> diphosphate + (2S)-5,7-dihydroxy-2-(3-hydroxy-4-methoxyphenyl)-8-(3-methylbut-2-en-1-yl)-2,3-dihydro-4H-chromen-4-one (i.e. 5,7,3'-trihydroxy-4'-methoxyflavanone); 3,3-dimethylallyl diphosphate + taxifolin -> diphosphate + (2R,3R)-2-(3,4-dihydroxyphenyl)-3,5,7-trihydroxy-8-(3-methylbut-2-en-1-yl)-2,3-dihydro-4H-chromen-4-one (i.e. 3,5,7,3',4'-pentahydroxyflavanone); substrate specificity, formation of 8-dimethylallyl-, 8-lavandulyl- and 6-dimethylallylflavanones, overview
Metals and ions: Ca2+ (6% of the activity with Mg2+); Co2+ (5% of the activity with Mg2+); Cu2+ (1% of the activity with Mg2+); Mg2+ (required, best divalent cation, optimal at 10 mM); Mn2+ (32% of the activity with Mg2+); Zn2+ (2% of the activity with Mg2+)
KM: 0.036 mM for (2S)-naringenin (pH 9.0, 25°C, microsome); 0.12 mM for 3,3-dimethylallyl diphosphate (pH 9.0, 25°C, microsome)
Localisation: microsome
pH optimum: 9-10
pH range: 7.5-10
Temperature optimum: 25 °C (assay at)
Purification: native enzyme partially by microsome preparation
Names used: flavanone 8-dimethylallyltransferase

Zhao, P.; Inoue, K.; Kouno, I.; Yamamoto, H. Characterization of leachianone G 2''-dimethylallyltransferase, a novel prenyl side-chain elongation enzyme for the formation of the lavandulyl group of sophoraflavanone G in Sophora flavescens Ait. cell suspension cultures (2003), Plant Physiol., 133, 1306-1313.
Organisms: Sophora flavescens
Reaction and mechanism: dimethylallyl diphosphate + (-)-(2S)-naringenin = diphosphate + sophoraflavanone B (reaction mechanism)
Natural substrates and products: 3,3-dimethylallyl diphosphate + (2S)-naringenin -> diphosphate + sophoraflavanone B
Substrates and products: 3,3-dimethylallyl diphosphate + (2S)-naringenin -> diphosphate + sophoraflavanone B (i.e. (S)-4',5,7-trihydroxy-flavanone)
Metals and ions: Mg2+
Specific activity: 0.001 µmol/min/mg (microsomes)
Localisation: chloroplast; microsome; subcellular localization of the enzymes involved in the biosynthetic route from naringenin to sophoraflavanone G, overview
Source tissue: cell suspension culture

Sasaki, K.; Mito, K.; Ohara, K.; Yamamoto, H.; Yazaki, K. Cloning and characterization of naringenin 8-prenyltransferase, a flavonoid-specific prenyltransferase of Sophora flavescens (2008), Plant Physiol., 146, 1075-1084.
Organisms: Sophora flavescens
Protein: N8DT-1 (B1B3P3)
Substrates and products: 3,3-dimethylallyl diphosphate + (2S)-naringenin -> 8-dimethylallylnaringenin + diphosphate; 3,3-dimethylallyl diphosphate + apigenin -> diphosphate + ?; 3,3-dimethylallyl diphosphate + hesperetin -> diphosphate + ? (52% of the activity with naringenin); 3,3-dimethylallyl diphosphate + kaempferol -> diphosphate + ?; 3,3-dimethylallyl diphosphate + liquiritigenin -> diphosphate + ? (102% of the activity with naringenin); 3,3-dimethylallyl diphosphate + quercetin -> diphosphate + ?; no substrate: geranyl diphosphate, farnesyl diphosphate, geranylgeranyl diphosphate, and phytyl diphosphate
KM: 0.055 mM for naringenin; 0.106 mM for 3,3-dimethylallyl diphosphate
Source tissue: no detectable expression in aerial tissues; root (gene expression is strictly limited to the root bark)
Cloning: expression in Arabidopsis thaliana
Names used: N8DT; naringenin 8-prenyltransferase

Sasaki, K.; Tsurumaru, Y.; Yazaki, K. Prenylation of flavonoids by biotransformation of yeast expressing plant membrane-bound prenyltransferase SfN8DT-1 (2009), Biosci. Biotechnol. Biochem., 73, 759-761.
Organisms: Sophora flavescens
Substrates and products: 3,3-dimethylallyl diphosphate + (2S)-naringenin -> 8-dimethylallylnaringenin + diphosphate
Localisation: membrane
Cloning: expressed in Saccharomyces cerevisiae
Names used: N8DT-1

Sasaki, K.; Tsurumaru, Y.; Yamamoto, H.; Yazaki, K. Molecular characterization of a membrane-bound prenyltransferase specific for isoflavone from Sophora flavescens (2011), J. Biol. Chem., 286, 24125-24134.
Organisms: Sophora flavescens
Protein: SfN8DT-3 (F8WPJ0)
Substrates and products: 3,3-dimethylallyl diphosphate + (2S)-liquiritigenin -> diphosphate + isobavachin; 3,3-dimethylallyl diphosphate + (2S)-naringenin -> diphosphate + sophoraflavanone B
KM: 0.025 mM for 3,3-dimethylallyl diphosphate (pH 9.0, 30°C); 0.05 mM for (2S)-naringenin (pH 9.0, 30°C)
Localisation: membrane
Variants: construction of chimeric enzymes between narigenin 8-dimethylallyltransferase and isoflavone-specific prenyltransferase G6DT responsible for the prenylation of the genistein at the 6-position, by recombination of amino acid sequences within the loop domains. Chimera SfG2N possesses purely narigenin 8-dimethylallyltransferase activity despite the absence of the N-terminal sequence derived from narigenin 8-dimethylallyltransferase, 243 amino acids. Chimera SfG3N possesses only isoflavone-specific prenyltransferase G6DT activity, although its 33% of the C-terminus is from narigenin 8-dimethylallyltransferase polypeptide. Neither chimeric enzyme can catalyze the prenylation reaction for other types of flavonoid such as kaempferol, apigenin, naringenin chalcone
Names used: N8DT-3

Kawasaki, T.; Koeduka, T.; Sugiyama, A.; Sasaki, K.; Linley, P.; Shitan, N.; Kumano, T.; Yamamoto, H.; Ezura, H.; Kuzuyama, T.; Yazaki, K. Metabolic engineering of flavonoids with prenyltransferase and chalcone isomerase genes in tomato fruits (2014), Plant Biotechnol., 31, 567-571.
Organisms: Sophora flavescens
Protein: N8DT-1 (B1B3P3), N8DT-2 (B1B5P4) (N8DT-1 (B1B3P3): N8DT1; gene N8DT1; N8DT-2 (B1B5P4): N8DT2; gene N8DT2)
Natural substrates and products: dimethylallyl diphosphate + (-)-(2S)-naringenin -> diphosphate + sophoraflavanone B
Function: metabolism (the enzyme is involved in the biosynthetic pathway of prenylflavonoid and rutin); Tomato fruits overexpressing both N8DT and CHI genes accumulate high levels of rutin compared with wild-type tomato
Localisation: chloroplast (the membrane-intrinsic enzyme protein contains a transit peptide sequence at the N-terminus that localizes it to the plastid even when expressed ectopically in heterologous host plants); membrane
Variants: production of prenylated flavonoids in Solanum lycopersicum as a host plant by means of metabolic engineering through recombinant overexpression of both the naringenin 8-dimethylallyltransferase (N8DT) gene, encoding a prenyltransferase from Sophora flavescens, and the chalcone isomerase (CHI) gene from Nicotiana tabacum cv. Samsun-NN, in transgenic tomato lines. Production of 8-dimethylallyl naringenin in the double transformants, while the production level is lower than N8DT single transformants. Tomato fruits overexpressing both N8DT and CHI genes accumulate high levels of rutin compared with wild-type tomato
Cloning: gene N8DT1, recombinant expression in Solanum lycopersicum transgenic plants contitutively using CaMV 35S promoter; gene N8DT2, recombinant expression in Solanum lycopersicum transgenic plants contitutively using CaMV 35S promoter
Names used: N8DT1; N8DT2; naringenin 8-dimethylallyltransferase/chalcone isomerase